Organism: Pseudomonas aeruginosa PAO1
Location: Cytoplasmic Membrane
General function: negative regulation of transcription, DNA-templated, phosphorelay signal transduction system
Specific function: cyclic-guanylate-specific phosphodiesterase activity

Gene Ontology
Function: cyclic-guanylate-specific phosphodiesterase activity
Process: negative regulation of transcription, DNA-templated; phosphorelay signal transduction system

Protein: RocR RocR (rocR, PA3947); also called rocR